Organism: Homo sapiens

Complexes listed under this subunit:
[this subunit] x2 [PDB; PDB:1lm5, PDB:1lm7, PDB:3r6n]

Subunit: DSP